Relations of Homo sapiens RPS15AP24 in Comparative Toxicogenomics Database, through Pathway Commons

RPS15AP24 is affected by chloropicrin [PMID 26352163]; valproic acid [PMID 19101580].